Pathway figure: Regulatory interactions involved in hapA transcription regulation
Paper: Transcriptional Regulation of Vibrio cholerae Hemagglutinin/Protease by the Cyclic AMP Receptor Protein and RpoS. Anisia J. Silva, et al. J Bacteriol. 2004 Oct;186(19):6374-6382. PMC516606, F8

Caption: Regulatory interactions involved in hapA transcription regulation. The hapA gene is transcribed in response to two concurrent environmental signals: high cell density and nutrient limitation. Nutrient limitation leads to entry of bacteria into the stationary phase, with enhanced transcription of rpoS and high levels of σS. At high cell density in the stationary phase, HapR is expressed and, in combination with an unidentified factor (X) and σS, activates the transcription of hapA. Glucose represses hapA transcription by inducing cells to resume exponential growth, blocking the pathway to accumulation of σS. The cAMP-CRP complex enhances the transcription of hapA by positively influencing the transcription of rpoS and hapR. CRP could increase HapR levels by acting on luxO or hapR. HapR represses the expression of AphA, required for the production of CT and TCP. In the absence of AphA, pva, encoding penicillin V amidase, is expressed.
